# Rap1 complex 2

Organism: Homo sapiens

## Subunits
Adrenocortical dysplasia protein homolog (ACD, UniProt Q96AP0). Component of the shelterin complex (telosome) that is involved in the regulation of telomere length and protection. Shelterin associates with arrays of double-stranded TTAGGG repeats added by telomerase and protects chromosome ends; without its protective activity, telomeres are no longer hidden from the DNA damage surveillance and chromosome ends are inappropriately processed by DNA repair pathways. Promotes binding of POT1 to single-stranded telomeric DNA. Modulates the inhibitory effects of POT1 on telomere elongation. The ACD-POT1 heterodimer enhances telomere elongation by increasing telomerase processivity. Plays a role in shelterin complex assembly. May play a role in organogenesis.
Protection of telomeres protein 1 (POT1, UniProt Q9NUX5). Component of the telomerase ribonucleoprotein (RNP) complex that is essential for the replication of chromosome termini. Is a component of the double-stranded telomeric DNA-binding TRF1 complex which is involved in the regulation of telomere length by cis-inhibition of telomerase. Also acts as a single-stranded telomeric DNA-binding protein and thus may act as a downstream effector of the TRF1 complex and may transduce information about telomere maintenance and/or length to the telomere terminus. Component of the shelterin complex (telosome) that is involved in the regulation of telomere length and protection. Shelterin associates with arrays of double-stranded TTAGGG repeats added by telomerase and protects chromosome ends; without its protective activity, telomeres are no longer hidden from the DNA damage surveillance and chromosome ends are inappropriately processed by DNA repair pathways. Binds to two or more telomeric single-stranded 5'-TTAGGG-3' repeats (G-strand) and with high specificity to a minimal telomeric single-stranded 5'-TAGGGTTAG-3' sequence. Binds telomeric single-stranded sequences internally or at proximity of a 3'-end. Its activity is TERT dependent but it does not increase TERT activity by itself. In contrast, the ACD-POT1 heterodimer enhances telomere elongation by increasing telomerase processivity.
DNA repair protein RAD50 (RAD50, UniProt Q92878), EC 3.6.-.-. Component of the MRN complex, which plays a central role in double-strand break (DSB) repair, DNA recombination, maintenance of telomere integrity and meiosis. The complex possesses single-strand endonuclease activity and double-strand-specific 3'-5' exonuclease activity, which are provided by MRE11A. RAD50 may be required to bind DNA ends and hold them in close proximity. This could facilitate searches for short or long regions of sequence homology in the recombining DNA templates, and may also stimulate the activity of DNA ligases and/or restrict the nuclease activity of MRE11A to prevent nucleolytic degradation past a given point. The complex may also be required for DNA damage signaling via activation of the ATM kinase. In telomeres the MRN complex may modulate t-loop formation.
Telomeric repeat-binding factor 1 (TERF1, UniProt P54274). Binds the telomeric double-stranded 5'-TTAGGG-3' repeat and negatively regulates telomere length. Involved in the regulation of the mitotic spindle. Component of the shelterin complex (telosome) that is involved in the regulation of telomere length and protection. Shelterin associates with arrays of double-stranded 5'-TTAGGG-3' repeats added by telomerase and protects chromosome ends; without its protective activity, telomeres are no longer hidden from the DNA damage surveillance and chromosome ends are inappropriately processed by DNA repair pathways.
Telomeric repeat-binding factor 2 (TERF2, UniProt Q15554). Binds the telomeric double-stranded 5'-TTAGGG-3' repeat and plays a central role in telomere maintenance and protection against end-to-end fusion of chromosomes. In addition to its telomeric DNA-binding role, required to recruit a number of factors and enzymes required for telomere protection, including the shelterin complex, TERF2IP/RAP1 and DCLRE1B/Apollo. Component of the shelterin complex (telosome) that is involved in the regulation of telomere length and protection. Shelterin associates with arrays of double-stranded 5'-TTAGGG-3' repeats added by telomerase and protects chromosome ends; without its protective activity, telomeres are no longer hidden from the DNA damage surveillance and chromosome ends are inappropriately processed by DNA repair pathways. Together with DCLRE1B/Apollo, plays a key role in telomeric loop (T loop) formation by generating 3' single-stranded overhang at the leading end telomeres: T loops have been proposed to protect chromosome ends from degradation and repair. Required both to recruit DCLRE1B/Apollo to telomeres and activate the exonuclease activity of DCLRE1B/Apollo. Preferentially binds to positive supercoiled DNA. Together with DCLRE1B/Apollo, required to control the amount of DNA topoisomerase (TOP1, TOP2A and TOP2B) needed for telomere replication during fork passage and prevent aberrant telomere topology. Recruits TERF2IP/RAP1 to telomeres, thereby participating in to repressing homology-directed repair (HDR), which can affect telomere length.
Telomeric repeat-binding factor 2-interacting protein 1 (TERF2IP, UniProt Q9NYB0). Acts both as a regulator of telomere function and as a transcription regulator. Involved in the regulation of telomere length and protection as a component of the shelterin complex (telosome). In contrast to other components of the shelterin complex, it is dispensible for telomere capping and does not participate in the protection of telomeres against non-homologous end-joining (NHEJ)-mediated repair. Instead, it is required to negatively regulate telomere recombination and is essential for repressing homology-directed repair (HDR), which can affect telomere length. Does not bind DNA directly: recruited to telomeric double-stranded 5'-TTAGGG-3' repeats via its interaction with TERF2. Independently of its function in telomeres, also acts as a transcription regulator: recruited to extratelomeric 5'-TTAGGG-3' sites via its association with TERF2 or other factors, and regulates gene expression. When cytoplasmic, associates with the I-kappa-B-kinase (IKK) complex and acts as a regulator of the NF-kappa-B signaling by promoting IKK-mediated phosphorylation of RELA/p65, leading to activate expression of NF-kappa-B target genes.
TERF1-interacting nuclear factor 2 (TINF2, UniProt Q9BSI4). Component of the shelterin complex (telosome) that is involved in the regulation of telomere length and protection. Shelterin associates with arrays of double-stranded TTAGGG repeats added by telomerase and protects chromosome ends; without its protective activity, telomeres are no longer hidden from the DNA damage surveillance and chromosome ends are inappropriately processed by DNA repair pathways. Plays a role in shelterin complex assembly. Isoform 1 may have additional role in tethering telomeres to the nuclear matrix.